# HOXB7
Type: protein
Organism: Homo sapiens
Identifier: P09629
Protein name: Homeobox protein Hox-B7

Targets:
HOXB7 up-regulates the activity of PRKDC by binding; target in LMX1B/SFPQ/PSPC1 complex. PMID 17308091
HOXB7 increases the expression of FGF2 by transcriptional regulation. PMID 8756643